An enzyme

Reaction:
* D-glucose + acceptor = D-glucono-1,5-lactone + reduced acceptor

Reactions in KEGG:
* D-Glucose + Acceptor <=> D-Glucono-1,5-lactone + Reduced acceptor (R10411)

Substrates:
* D-glucose; acceptor

Products:
* D-glucono-1,5-lactone; reduced acceptor

This enzyme is soluble quinoprotein glucose dehydrogenase.
EC 1.1.99.35
Class: Oxidoreductases > Acting on the CH-OH group of donors > With unknown physiological acceptors
Systematic name: D-glucose:acceptor oxidoreductase
Also called: soluble glucose dehydrogenase; sGDH; glucose dehydrogenase (PQQ-dependent)

Comment:
* Soluble periplasmic enzyme containing a tightly-bound PQQ cofactor that is bound to a calcium ion. As the electron acceptor is not known, the enzyme has been assayed with Wurster's Blue or phenazine methosulfate. It has negligible sequence or structure similarity to other quinoproteins. It catalyses an exceptionally high rate of oxidation of a wide range of aldose sugars, including D-glucose, galactose, arabinose and xylose, and also the disaccharides lactose, cellobiose and maltose. It has been described only in Acinetobacter calcoaceticus.

History:
* EC 1.1.99.35 created 2010

References:
* Geiger et al. Crystalline quinoprotein glucose dehydrogenase from Acinetobacter calcoaceticus. Biochemistry 25:6043-6048 (1986)
* Dokter P et al. Purification and characterization of quinoprotein glucose dehydrogenase from Acinetobacter calcoaceticus L.M.D. 79.41. Biochem J 239:163-7 (1986) PMID:3800975
* Cleton-Jansen AM et al. Cloning of the gene encoding quinoprotein glucose dehydrogenase from Acinetobacter calcoaceticus: evidence for the presence of a second enzyme. J Bacteriol 170:2121-5 (1988) PMID:2834325
* Matsushita K et al. Quinoprotein D-glucose dehydrogenase of the Acinetobacter calcoaceticus respiratory chain: membrane-bound and soluble forms are different molecular species. Biochemistry 28:6276-80 (1989) PMID:2551369
* Oubrie A and Dijkstra BW. Structural requirements of pyrroloquinoline quinone dependent enzymatic reactions. Protein Sci 9:1265-73 (2000) PMID:10933491
* Matsushita et al. Soluble and membrane-bound quinoprotein D-glucose dehydrogenases of the Acinetobacter calcoaceticus : the binding process of PQQ to the apoenzymes. Biosci Biotechnol Biochem 59:1548-1555 (1995)
